A drug group

This drug group is Piperaquine.
KEGG drug group DG03338

Members:
* D13090  Piperaquine (USAN)
* D13091  Piperaquine phosphate (USAN)
